A biochemical reaction

Equation
ATP + Isopentenyl phosphate <=> ADP + Isopentenyl diphosphate

Compounds
* ATP (C00002, C10H16N5O13P3)
* ADP (C00008, C10H15N5O10P2)
* Isopentenyl diphosphate (C00129, C5H12O7P2)
* Isopentenyl phosphate (C20345, C5H11O4P)

Substrate-product pairs
* ATP / ADP (RC00002)
* Isopentenyl diphosphate / Isopentenyl phosphate (RC00002)

Pathways
* Terpenoid backbone biosynthesis (map00900)
* Metabolic pathways (map01100)
* Biosynthesis of secondary metabolites (map01110)

Modules
* C5 isoprenoid biosynthesis, mevalonate pathway, archaea (M00849)

The reaction described above: ATP:isopentenyl phosphate phosphotransferase
KEGG reaction R10093

Enzymes
* isopentenyl phosphate kinase (EC 2.7.4.26)

Orthologs
* isopentenyl phosphate kinase (ipk, K06981): Arabidopsis AT1G26640

Cross-references
* RHEA: 33966
